Reaction class: C1b-C2b:*-*:C1b+C5a-C2b+C5a; C1b-C2b:*-*:C1b+C8y-C2b+C8y
KEGG reaction class RC01235 (atom-type changes at the reaction centre, the different atoms and the matched atoms)

Substrate-product pairs:
p-Coumaroyl-CoA / Dihydro-4-coumaroyl-CoA
Caffeoyl-CoA / Dihydrocaffeoyl-CoA
Feruloyl-CoA / Dihydroferuloyl-CoA
5-(3'-Carboxy-3'-oxopropenyl)-4,6-dihydroxypicolinate / 5-(3'-Carboxy-3'-oxopropyl)-4,6-dihydroxypicolinate

Reactions:
5-(3'-Carboxy-3'-oxopropenyl)-4,6-dihydroxypicolinate + NADPH + H+ <=> 5-(3'-Carboxy-3'-oxopropyl)-4,6-dihydroxypicolinate + NADP+ (R04910)
Dihydrocaffeoyl-CoA + 2 NAD+ + 2 Reduced ferredoxin <=> Caffeoyl-CoA + 2 NADH + 2 Oxidized ferredoxin (R11674)
Dihydro-4-coumaroyl-CoA + NADP+ <=> p-Coumaroyl-CoA + NADPH + H+ (R12112)
Dihydroferuloyl-CoA + NADP+ <=> Feruloyl-CoA + NADPH + H+ (R12113)

Pathways:
Tryptophan metabolism (rn00380)
Flavonoid biosynthesis (rn00941)
Biosynthesis of secondary metabolites (rn01110)
